Arabidopsis thaliana: enzymatic reactions outside pathways, EC 5.2

Source: AraCyc

Reactions:
- 7,9,9'-cis-neurosporene => 9'-cis-neurosporene (EC 5.2.1; RXN-11400)
   enzyme: 7,9,9'-cis-neurosporene isomerase, encoded by CRTISO (AT1G06820); evidence: PMID 11884677. Note: Mutants affected in the Arabidopsis thaliana CRTISO gene accumulate acyclic, poly-cis-carotene precursors: prolycopene, 7,9,9'-cis-neurosporene and a mix of ζ-carotene isomers [PMID 11884677]. The accumulation of these compounds leads to a distinctive orange-yellow coloration of the cotyledons, in constrast with the yellow coloration of those of wild type. The accumulation of cis-carotenes rapidly disappears upon exposure to light. The protein responsible for this mutant phenotype was identified as a carotenoid isomerase. Its activity was confirmed by heterologous expression in E. coli: extracts of mutant, dark-grown Arabidopsis mutants were co-incubated with recombinant CRTISO-expressing E. coli extracts; the mixture was shown to consistently contain an increase in all-trans-lycopene, neurosporene and all-trans-ζ-carotene [PMID 11884677].
- 7',9'-cis-lycopene <=> all-trans-lycopene (EC 5.2.1; RXN-11402)
   enzyme: 7',9'-cis-lycopene isomerase, encoded by CRTISO (AT1G06820); evidence: PMID 11884677. Note: Mutants affected in the Arabidopsis thaliana CRTISO gene accumulate acyclic, poly-cis-carotene precursors: prolycopene, 7,9,9'-cis-neurosporene and a mix of ζ-carotene isomers [PMID 11884677]. The accumulation of these compounds leads to a distinctive orange-yellow coloration of the cotyledons, in constrast with the yellow coloration of those of wild type. The accumulation of cis-carotenes rapidly disappears upon exposure to light. The protein responsible for this mutant phenotype was identified as a carotenoid isomerase. Its activity was confirmed by heterologous expression in E. coli: extracts of mutant, dark-grown Arabidopsis mutants were co-incubated with recombinant CRTISO-expressing E. coli extracts; the mixture was shown to consistently contain an increase in all-trans-lycopene, neurosporene and all-trans-ζ-carotene [PMID 11884677].
